Reaction: a pseudouridine13 in tRNA = a uridine13 in tRNA
Mass and charge balanced.
Compounds:
- a pseudouridine13 in tRNA (MNXM13184; metacycM:tRNA-pseudouridine13), C9H10N2O12P2*2, charge -2, SMILES [*]OP(=O)([O-])OC[C@H]1O[C@@H](C2=CNC(=O)NC2=O)[C@H](O)[C@@H]1OP(=O)([O-])O[*]
- a uridine13 in tRNA (MNXM13187; metacycM:tRNA-uridine13), C9H10N2O12P2*2, charge -2, SMILES [*]OP(=O)([O-])OC[C@H]1O[C@@H](N2C=CC(=O)NC2=O)[C@H](O)[C@@H]1OP(=O)([O-])O[*]

The same reaction in each source database:
- MetaCyc: a uridine13 in tRNA => a pseudouridine13 in tRNA
- ModelSEED: tRNA-uridine13 = tRNA-pseudouridine13

Names: YgbO; Pus7 protein; Pus7p; RNA:PSI-synthase Pus7p; RNA:pseudouridine-synthase Pus7p; RXN-11841.c; TruD; tRNA PSI13 synthase; tRNA pseudouridine13 synthase; tRNA-uridine13 uracil mutase; tRNA pseudouridine(13) synthase
EC numbers: 5.4.99.27 (tRNA pseudouridine(13) synthase)
Source identifiers: MetaCyc RXN-11841, ModelSEED rxn22181
MetaNetX MNXR117188
